Caption: At the transcriptional level, a TE (shown in brown) inserted upstream of a gene may (i) insert promoter sequences and introduce an alternative transcription start site, (ii) disrupt existing cis-regulatory element(s), or (iii) introduce a new cis element such as a transcription factor binding site. In addition, a TE inserted within an intron may drive antisense transcription and potentially interfere with sense transcription. Finally, a TE may serve as a nucleation center for the formation of heterochromatin potentially silencing the transcription of adjacent gene(s). At the posttranscriptional level, a TE inserted in the 3′ UTR of a gene may introduce an alternative polyadenylation site, a binding site for a microRNA or for RNA-binding protein (not shown). A TE inserted within an intron can interfere with the normal splicing pattern of a pre-mRNA, provoking various forms of alternative splicing (intron retention, exon skipping…etc). A TE inserted within an intron containing cryptic splice sites may be incorporated (‘exonized’) as an alternative exon. This may result in the translation of a new protein isoform, or in the destabilization or degradation of the mRNA via the nonsense mediated decay (NMD) pathway, especially if the exonized TE introduces a premature stop codon (asterisk).
Paper: The contribution of transposable elements to the evolution of regulatory networks. Cédric Feschotte. Nat Rev Genet. ;9(5):397-405. PMC2596197, F1
Pathway figure: The contribution of transposable elements to the evolution of regulatory networks
